Reaction: Pseudoecgonyl-CoA + AMP = Pseudoecgonine + ATP + CoA
Not balanced or not checked.
Compounds:
- Pseudoecgonyl-CoA (MNXM1104762; keggC:C12450), C30H49N8O18P3S, charge 0, SMILES CN1C2CCC1[C@H](C(=O)SCCNC(=O)CCNC(=O)[C@H](O)C(C)(C)COP(=O)(O)OP(=O)(O)OC[C@H]1O[C@@H](N3C=NC4=C3N=CN=C4N)[C@H](O)[C@@H]1OP(=O)(O)O)[C@@H](O)C2
- AMP (MNXM728294; chebi:456215), C10H12N5O7P, charge -2, SMILES NC1=NC=NC2=C1N=CN2[C@@H]1O[C@H](COP(=O)([O-])[O-])[C@@H](O)[C@H]1O
- Pseudoecgonine (MNXM1106115; chebi:32072), C9H15NO3, charge 0, SMILES CN1C2CCC1[C@H](C(=O)O)[C@@H](O)C2
- ATP (MNXM3; chebi:30616), C10H12N5O13P3, charge -4, SMILES NC1=NC=NC2=C1N=CN2[C@@H]1O[C@H](COP(=O)([O-])OP(=O)([O-])OP(=O)([O-])[O-])[C@@H](O)[C@H]1O
- CoA (MNXM727276; chebi:57287), C21H32N7O16P3S, charge -4, SMILES CC(C)(COP(=O)([O-])OP(=O)([O-])OC[C@H]1O[C@@H](N2C=NC3=C2N=CN=C3N)[C@H](O)[C@@H]1OP(=O)([O-])[O-])[C@@H](O)C(=O)NCCC(=O)NCCS

The same reaction in each source database:
- KEGG: Pseudoecgonine + ATP + CoA <=> Pseudoecgonyl-CoA + AMP
- ModelSEED: ATP + CoA + Pseudoecgonine = AMP + Pseudoecgonyl-CoA

Names: R06731
EC numbers: 6.2.1.-
Source identifiers: KEGG R06731, ModelSEED rxn04562
MetaNetX MNXR110491
